INP1 (SGD:S000004817)
Organism: Saccharomyces cerevisiae S288C
Type: Gene Ontology causal activity model

Annotated activities:
- INP1 acts in peroxisome inheritance [PMID 15928207]
- INP1 has protein-macromolecule adaptor activity [PMID 23900285]
Other statements:
- INP1 (located in peroxisome) [PMID 23900285]